hexabromobenzene
Carassius auratus, Comparative Toxicogenomics Database, MeSH C017363

Hexabromobenzene results in decreased activity of protein:
- CAT, GSR (PMID 23804377)

Effects on cell and tissue processes:
- hexabromobenzene results in decreased glutathione biosynthetic process, in Liver (PMID 23804377, 23880106)
- hexabromobenzene results in decreased glutathione biosynthetic process, in Gills (PMID 23804377)
- hexabromobenzene results in decreased glutathione peroxidase activity, in Liver (PMID 23804377, 23880106)
- hexabromobenzene results in decreased glutathione peroxidase activity, in Gills (PMID 23804377)
- hexabromobenzene results in decreased glutathione transferase activity, in Liver (PMID 23804377)
- hexabromobenzene results in decreased glutathione transferase activity, in Gills (PMID 23804377)
- hexabromobenzene results in increased lipid catabolic process, in Liver (PMID 23804377)
- hexabromobenzene results in increased lipid catabolic process, in Gills (PMID 23804377)
- hexabromobenzene results in increased membrane lipid catabolic process, in Liver (PMID 23880106)
- hexabromobenzene affects superoxide dismutase activity, in Gills (PMID 23804377)
- hexabromobenzene results in decreased superoxide dismutase activity, in Liver (PMID 23804377, 23880106)
